Pathway figure: The MEP pathway for isoprenoid biosynthesis in plants
Paper: Molecular cloning and expression analysis of two key genes, HDS and HDR, in the MEP pathway in Pyropia haitanensis. Yuan He, et al. Sci Rep. 2017;7:17499. PMC5727536, F1
Candidate Homo sapiens genes, from OCR of the figure and alias matching: CXCL9, CD2AP, GATA3

Caption: The MEP pathway for isoprenoid biosynthesis in plants. Seven enzymes participate in the MEP pathway. HDS and HDR are the enzymes that regulate the last two steps in terpenoid metabolism in the MEP pathway. Isopentenyl pyrophosphate (IPP) as a precursor for the downstream terpene biosynthesis and the difference between the two is formation mechanisms of IPP and its isomer diallylene pyrophosphate (DMAPP). Geranyhlgeranyl diphosphate (GGPP) is produced by plastidic GGPP synthase (GGPS) and serves as a precursor for metabolic branches, including chlorophylls, carotenoids.
